mycotrienin I biosynthetic gene cluster from Streptomyces sp. XZQH13 (MIBiG BGC0000957)

Organism: Streptomyces sp. XZQH13 (NCBI taxon 1245512)
Biosynthetic class: NRPS, Type I; PKS
Locus: KF813023.1
Annotation: completeness unknown, quality questionable.

Compounds
- mycotrienin I: C36H48N2O8, 636.3411 Da; SMILES COC1CC(=O)NC2=CC(=O)C=C(CC\C=C(C)/C(O)C(C)C(C\C=C\C=C\C=C\1)OC(=O)C(C)NC(=O)C1CCCCC1)C2=O; bioactivity: antifungal; database ids npatlas:NPA08547

Genes, in cluster order
- AHH25570.1 (124 aa, - strand): hypothetical protein
- AHH25571.1 (152 aa, - strand): hypothetical protein
- AHH25572.1 (171 aa, - strand): marR family regulator. predicted role: regulatory
- AHH25573.1 (338 aa, + strand): pirin-like protein. predicted role: other
- AHH25574.1 (481 aa, - strand): transposase. predicted role: other
- AHH25575.1 (274 aa, + strand): transposase. predicted role: other
- AHH25576.1 (140 aa, + strand): hypothetical protein
- AHH25577.1 (167 aa, + strand): hypothetical protein
- AHH25578.1 (280 aa, + strand): transposase
- AHH25579.1 (167 aa, - strand): transposase. predicted role: other
- AHH25580.1 (179 aa, - strand): transposase
- AHH25581.1 (953 aa, + strand): LuxR family regulator. predicted role: regulatory
- AHH25582.1 (695 aa, - strand): 2,4-dienoyl-CoA reductase. predicted role: biosynthetic, additional; domains Pyr_redox_2
- AHH25583.1 (279 aa, - strand): 1-cyclohexenylcarbonyl CoA reductase. predicted role: biosynthetic, additional; domain order PKS_KR
- AHH25584.1 (389 aa, - strand): acyl-CoA dehydrogenase. predicted role: biosynthetic, additional; domains Acyl-CoA_dh_N, Acyl-CoA_dh_M, Acyl-CoA_dh_1
- AHH25585.1 (963 aa, - strand): AMP-dependent synthetase and ligase. predicted role: biosynthetic, additional; domain order AMP-binding
- AHH25586.1 (402 aa, - strand): aDAHP synthase
- AHH25587.1 (244 aa, - strand): phosphatase. predicted role: biosynthetic, additional
- AHH25588.1 (356 aa, - strand): oxidoreductase. predicted role: biosynthetic, additional
- AHH25589.1 (351 aa, - strand): AHBA synthase. predicted role: biosynthetic; domain order Aminotran_1_2
- AHH25590.1 (145 aa, + strand): aDHQ dehydratase
- AHH25591.1 (308 aa, + strand): N-acetyltransferase
- AHH25592.1 (846 aa, + strand): NRPS. predicted role: biosynthetic; domain order AMP-binding - PCP - Thioesterase
- AHH25593.1 (293 aa, + strand): kinase. predicted role: other
- AHH25594.1 (357 aa, - strand): aDHQ synthase. predicted role: biosynthetic; domains DHQ_synthase
- AHH25595.1 (2834 aa, + strand): PKS. predicted role: biosynthetic; domain order CAL_domain - PKS_KR - PKS_PP - PKS_KS(Modular-KS) - PKS_AT - PKS_DH - PKS_ER

References: PMID 29193538